Organism: Homo sapiens

Regulation collected from pathway and interaction resources:
- AR (Androgen receptor) regulates transcription of [this gene product] [HTRIdb; PMID 20610535]

Intercellular roles and location: ecm, intracellular, ligand, secreted

Target: BRINP2
Identifier: Q9C0B6
Protein name: BMP/retinoic acid-inducible neural-specific protein 2